GLO1 (Homo sapiens): relations recorded in HumanCyc
These relations were computed from reaction records, so a cited paper may support only one of the underlying steps.

GLO1 catalyses a step that follows the step catalysed by AOC2; ESD [PMID 4436331, 7684374, 8449929, 8460164]; ETHE1 [PMID 19136963, 23144459]; GSR [PMID 923580, 947404, 1569062, 4448168, 7684374, 8449929 and 3 more]; GSS [PMID 7646467, 7684374, 8449929, 9705294, 10369661]; N6AMT1 [PMID 21193388]; TRMT112 [PMID 21193388]; TST [PMID 25225291].